Disease: Palmoplantar keratoderma
KEGG disease H01673
Category: Congenital malformation

Palmoplantar keratodermas (PPK) comprise a heterogeneous group of keratinization disorders with hyperkeratotic thickening of palms and soles. Sporadic or acquired forms of PPKs and hereditary forms exist. The causes of acquired PPK vary, and include exposure to certain chemicals, side effects of certain drugs, and metabolic disorders. There is as yet no cure for hereditary PPK. In patients with acquired PPK, the cause should be treated or eliminated, if possible. In both instances, optimized treatment can lead to a significant improvement in symptoms. Topical therapy with urea-based ointments improves the skin's absorption of moisture and has keratolytic effects. Topical vitamin D therapy is another option.

Subgroups
- Palmoplantar keratoderma, epidermolytic
- Non-epidermolytic palmoplantar keratoderma
- Striate palmoplantar keratoderma
- Punctate palmoplantar keratoderma
- Keratoderma, palmoplantar, with deafness

Classification
- Human diseases in ICD-11 classification > 14 Diseases of the skin > Skin disorders involving specific cutaneous structures > Disorders of the epidermis and epidermal appendages > Disorders of epidermal keratinisation > ED55  Palmoplantar keratodermas

Comment
- Hereditary PPK are divided morphologically into four types; diffuse, focal, striate and punctate. PPK can be further subdivided histologically into epidermolytic and nonepidermolytic PPK.

Cross-references
- ICD-11: ED55
- MeSH: D007645
- OMIM: 144200

References
- Schiller S et al. Palmoplantar keratoderma (PPK): acquired and genetic causes of a not so rare disease. J Dtsch Dermatol Ges 12:781-8 (2014) doi:10.1111/ddg.12418
- Sakiyama T and Kubo A. Hereditary palmoplantar keratoderma "clinical and genetic differential diagnosis". J Dermatol 43:264-74 (2016) doi:10.1111/1346-8138.13219
- Shamsher MK et al. Novel mutations in keratin 16 gene underly focal non-epidermolytic palmoplantar keratoderma (NEPPK) in two families. Hum Mol Genet 4:1875-81 (1995) PMID:8595410
